Possible Homo sapiens genes, matched automatically to the figure's text: RORA, CLOCK, POLR2A

Caption: The glucocorticoid receptor, regulation of gene expression, and its clinical consequences. (A) The glucocorticoid receptor (GR) and regulation of the CLOCK gene family. This pathway contributes to regulation of circadian rhythmicity, and is driven by the hypothalamic-pituitary-adrenal axis and metabolic inputs from liver. Of all the thousands of genes whose expression is regulated by the GR, the most highly regulated include members of the CLOCK gene family such as PER1 (). Products of ARNTL and CLOCK form a heterodimer that acts a transcription factor and binds to the E-box (E) in the promoter of other GR-regulated CLOCK and related genes, including CRY, PER, NR1D1, and RORA. In general, both CRY and PER genes are expressed in a circadian manner, acting either by repressing the CLOCK:ARNTL heterodimer, or blocking GR from binding to the GR response element (GRE) sequence. This latter mechanism is described in the section: GR rhythmicity, dysregulation, and the brain–gut axis. NR1D1 and RORA form a heterodimer that acts as a transcription factor that binds to the RORE sequence that is located in genes such as ARNTL. The ARNTL protein also acts independently of its role as a transcription factor to mediate translational control of specific proteins in a circadian manner (). (B) Overview of results from the NIH Roadmap Epigenomics Mapping Consortium. Chromosomes are located in chromatin-bound territories in the nucleus. Euchromatin is characterized by DNase 1 hypersensitivity and specific combinations of histone marks that define active genomic regulatory elements, such as promoters H3K4me3 and H3K27ac, and enhancers H3K4me1 and H3K27ac. An enhancer can either increase or decrease transcription. Recent research demonstrates that, in brain, the DNA sequence CAC is a common site of methylation, in contrast to other tissues where CpG is most often methylated. Also, in brain, 5-hydroxymethylcytosine (5hmC), a reactive species, is common. In contrast, in the periphery, methylcytosine (hmC) is common (). (C) Chronic and/or early life stress appear to lead to alteration of chromatin and allele-biased gene expression, concomitant with psychiatric disorders and comorbid conditions including irritable bowel syndrome. In such cases, allele skewing of transcription (, ) is most likely a consequence of epigenetic alterations arising from environmental adversity that contributes to a variety of stress-related disorders distinct from parental imprinting (, ). POLR2A polymerase (RNA) II (DNA directed) polypeptide A, 220kDa is a highly conserved, ubiquitously expressed gene that encodes the largest subunit of RNA polymerase II, the polymerase responsible for synthesizing messenger RNA in eukaryotes and, therefore, plays an important role in gene transcription. Allelic imbalance refers to differential expression of the maternal vs paternal allele. POLR2A, DNA-dependent RNA polymerase II; H3K4me3, histone H3 trimethyl Lys4; H3K27ac, histone H3 Lys27 acetylation; H3Kme1, histone H3 monomethyl Lys4. of methylation, in contrast to other tissues where CpG is most often methylated. Also, in brain, 5-hydroxymethylcytosine (5hmC), a reactive species, is common. In contrast, in the periphery, methylcytosine (hmC) is common (). (C) Chronic and/or early life stress appear to lead to alteration of chromatin and allele-biased gene expression, concomitant with psychiatric disorders and comorbid conditions including irritable bowel syndrome. In such cases, allele skewing of transcription (, ) is most likely a consequence of epigenetic alterations arising from environmental adversity that contributes to a variety of stress-related disorders distinct from parental imprinting (, ). POLR2A polymerase (RNA) II (DNA directed) polypeptide A, 220kDa is a highly conserved, ubiquitously expressed gene that encodes the largest subunit of RNA polymerase II, the polymerase responsible for synthesizing messenger RNA in eukaryotes and, therefore, plays an important role in gene transcription. Allelic imbalance refers to differential expression of the maternal vs paternal allele. POLR2A, DNA-dependent RNA polymerase II; H3K4me3, histone H3 trimethyl Lys4; H3K27ac, histone H3 Lys27 acetylation; H3Kme1, histone H3 monomethyl Lys4.
Paper: Stress and glucocorticoid receptor transcriptional programming in time and space: Implications for the brain–gut axis. John W. Wiley, et al. Neurogastroenterol Motil. ;28(1):12-25. PMC4688904, F1
Pathway figure: The glucocorticoid receptor, regulation of gene expression, and its clinical consequences
